Methionyl-tRNA synthetase (metG, PA3482); also called Methionine--tRNA ligase, MetRS

Organism: Pseudomonas aeruginosa PAO1
Location: Cytoplasm
General function: Involved in nucleotide binding
Specific function: Is required not only for elongation of protein synthesis but also for the initiation of all mRNA translation through initiator tRNA(fMet) aminoacylation

Gene Ontology
Component: cell part; cytoplasm; intracellular part
Function: adenyl nucleotide binding; adenyl ribonucleotide binding; aminoacyl-tRNA ligase activity; ATP binding; binding; catalytic activity; ligase activity; ligase activity, forming aminoacyl-tRNA and related compounds; ligase activity, forming carbon-oxygen bonds; methionine-tRNA ligase activity; nucleic acid binding; nucleoside binding; nucleotide binding; purine nucleoside binding; RNA binding; tRNA binding
Process: biosynthetic process; cellular macromolecule biosynthetic process; cellular macromolecule metabolic process; macromolecule biosynthetic process; macromolecule metabolic process; metabolic process; methionyl-tRNA aminoacylation; ncRNA metabolic process; RNA metabolic process; translation; tRNA aminoacylation; tRNA aminoacylation for protein translation; tRNA metabolic process